Scrib-beta-PIX-GIT1 complex

Organism: Homo sapiens

Subunits
Rho guanine nucleotide exchange factor 7 (ARHGEF7, UniProt Q14155). Acts as a RAC1 guanine nucleotide exchange factor (GEF) and can induce membrane ruffling. May function as a positive regulator of apoptosis. May function in cell migration
ARF GTPase-activating protein GIT1 (GIT1, UniProt Q9Y2X7). GTPase-activating protein for the ADP ribosylation factor family. May serve as a scaffold to bring together molecules to form signaling modules controlling vesicle trafficking, adhesion and cytoskeletal organization. Increases the speed of cell migration, as well as the size and rate of formation of protrusions, possibly by targeting PAK1 to adhesions and the leading edge of lamellipodia. Sequesters inactive non-tyrosine-phosphorylated paxillin in cytoplasmic complexes. Involved in the regulation of cytokinesis; the function may involve SDCCAG3 and PTPN13 (By similarity).
Protein scribble homolog (SCRIB, UniProt Q14160). Scaffold protein involved in different aspects of polarized cells differentiation regulating epithelial and neuronal morphogenesis. Most probably functions in the establishment of apico-basal cell polarity. May function in cell proliferation regulating progression from G1 to S phase and as a positive regulator of apoptosis for instance during acinar morphogenesis of the mammary epithelium. May also function in cell migration and adhesion and hence regulate cell invasion through MAPK signaling. May play a role in exocytosis and in the targeting synaptic vesicles to synapses. Functions as an activator of Rac GTPase activity.